Regulon: T-box(Phe) regulon
Species: Streptococcus sanguinis SK36
Database: RegPrecise 3
Biological process: Amino acid metabolism
Effector: Phe-tRNA
Regulator family: RF00230
Regulog: T-box(Phe) - Streptococcaceae
Regulator type: RNA regulatory element
Size: 3 genes in 1 operons
Method: comparative genomics reconstruction; positions are relative to the first gene's start codon

Regulated operons:
Operon pheS-paiA-pheT
  Element: AATAGCAATCCGCAA... at -205 (score 47.4)
  pheS (SSA_0912): Phenylalanyl-tRNA synthetase alpha chain (EC 6.1.1.20)
  paiA (SSA_0913): acetyltransferase, GNAT family
  pheT (SSA_0914): Phenylalanyl-tRNA synthetase beta chain (EC 6.1.1.20)
